Reaction catalysed:
- L-lysine + O2 + H2O = (S)-2-amino-6-oxohexanoate + H2O2 + NH4(+)
Rhea reactions: L-lysine + O2 + H2O = (S)-2-amino-6-oxohexanoate + H2O2 + NH4(+) (RHEA:22548)
Cofactors recorded on its proteins: cysteine tryptophylquinone residue (1)

Swiss-Prot proteins (1 in 1 organisms):
- Marinomonas mediterranea (strain ATCC 700492 / JCM 21426 / NBRC 103028 / MMB-1): lodA (F2JXJ3)

This is EC 1.4.3.20, L-lysine 6-oxidase.
Other names: L-lysine-epsilon-oxidase; Lod; marinocine
Class: Oxidoreductases (EC 1.-.-.-) > Acting on the CH-NH2 group of donors (EC 1.4.-.-) > With oxygen as acceptor (EC 1.4.3.-)
Comments:
- Differs from EC 1.4.3.13 by using free L-lysine rather than the protein-bound form.
- N(2)-acetyl-L-lysine is also a substrate, but N(6)-acetyl-L-lysine, which has an acetyl group at position 6, is not.
- Also acts on L-ornithine, D-lysine and 4-hydroxy-L-lysine, but more slowly.
- The amines cadaverine and putrescine are not substrates.
